Signaling by activated point mutants of FGFR3

Organism: Homo sapiens
Source: Reactome R-HSA-1839130

Activating point mutations in FGFR3 are found in the extracellular ligand-binding domain, the transmembrane region and the tyrosine kinase domain and are believed to result in ligand-independent activation of the receptor (Webster and Donoghue, 1996; Wenbster, 1997). These mutations, although initially characterized in the context of autosomal skeletal disorders, are now being identified in a range of cancers including bladder, cervical, breast, prostate, head and neck, and multiple myeloma (reviewed in Wesche, 2011).
PMID: 8754806, 21711248, 8599935

Part of: FGFR3 mutant receptor activation

Steps in order:

(1) FGFR3c P250R mutant binds to ligand with enhanced affinity
Equation: 2 FGFR3-1 P250R [plasma membrane] + 2 FGFR3c-binding FGFs [extracellular region] + HS [extracellular region] -> FGFR3c P250R mutant dimer bound to FGF [plasma membrane]
FGFR3 P350R is associated with the development of Muenke syndrome, a milder craniosynostotic condition than Apert Syndrome (Bellus, 1996; Reardon, 1997). This mutation, which falls in the highly conserved Ser-Pro dipeptide in the IgII-IgIII linker, has been shown to increase the affinity of the receptor for its natural ligands, particularly for FGF9 (Ibrahimi, 2004a), without expanding the ligand-binding range of the receptor. This difference, compared to the paralogous FGFR2 S252W and P253R mutations, which bind an expanded range of ligands, is thought to account for the milder phenotype of Muenke Syndrome (Yu, 2000; Ibrahimi, 2004a, b).
Where:
  FGFR3c-binding FGFs = any of FGF1, FGF2(143-288), FGF4, FGF5-1, FGF8-1, FGF9, FGF16, FGF17-1, FGF18, FGF20, GalNAc-T178-FGF23(25-251)
  GalNAc-T178-FGF23(25-251): with O-(N-acetylamino)galactosyl-L-threonine at 178
  HS = heparan sulfate
  FGFR3c P250R mutant dimer bound to FGF = complex of 2 FGFR3c-binding FGFs, FGFR3c P250R mutant dimer, HS
  FGFR3c P250R mutant dimer = complex of 2 FGFR3-1 P250R
PMID: 14613973, 15282208, 9279753, 8841188, 11121055
Followed by: step 2

(2) Autocatalytic phosphorylation of FGFR3c P250R mutant
Equation: FGFR3c P250R mutant dimer bound to FGF [plasma membrane] + 12 ATP [cytosol] -> 12 ADP [cytosol] + Activated FGFR3c P250R mutant [plasma membrane]
Enzyme or catalyst: FGFR3c P250R mutant dimer bound to FGF [plasma membrane], protein tyrosine kinase activity (EC 2.7.10.2)
After high-affinity ligand binding, FGFR3 P250R is believed to undergo trans-autophosphorylation in a manner analogous to the wild-type receptor, although this remains to be experimentally validated (Ibrahimi, 2004a).
Where:
  Activated FGFR3c P250R mutant = complex of p-6Y-FGFR3c P250R dimer, 2 FGFR3c-binding FGFs, HS
  p-6Y-FGFR3c P250R dimer = complex of 2 p6Y-FGFR3c P250R
  p6Y-FGFR3c P250R: with O4'-phospho-L-tyrosine at 577, O4'-phospho-L-tyrosine at 647, O4'-phospho-L-tyrosine at 648, O4'-phospho-L-tyrosine at 724, O4'-phospho-L-tyrosine at 760, O4'-phospho-L-tyrosine at 770
PMID: 14613973

(3) Dimerization of FGFR3 point mutants with enhanced kinase activity
Equation: 2 FGFR3 point mutants with enhanced kinase activity -> FGFR3 point mutant dimers with enhanced kinase activity
Compartment: plasma membrane
Activating point mutations G380R, N540K and K650E/M/N/Q in FGFR3 have been identified in achondroplasia, hypochondroplasia and thanatophoric dysplasia I and II (reviewed in Webster and Donoghue, 1997, Burke, 1998). These mutants, which occur in the transmembrane and the kinase domain, have been shown to undergo ligand-independent dimerization and autophosphorylation when transfected into NIH 3T3 cells, although the extent of constitutive activation varies depending on the precise mutation (Webster and Donoghue, 1996; Webster, 1996; Naski, 1996; Bellus, 2000). In addition, some of the mutants retain the ability to respond to exogenous ligand, while others appear to be completely ligand-independent (Naski, 1996; Goriely, 2009). Interestingly, the extent of kinase activation correlates with the severity of the resulting condition, with the K650M and E mutations associated with thanatophoric dysplasia showing the higher levels of kinase activity than the G380R mutation associated with achondroplasia (Naski, 1996; Bellus, 2000; Goriely, 2009). More recently, these same mutations, along with G382D, N540S, K650T, and G97C, have also been identified in a range of cancers, most notably in bladder cancer and multiple myeloma (Zhang, 2005; Ronchetti, 2001; van Rhijn, 2002; Lindgren, 2006; reveiewed in Wesche, 2011; Greulich and Pollock, 2011).
Where:
  FGFR3 point mutants with enhanced kinase activity = any of FGFR3 G380R, FGFR3 G382D, FGFR3 K650E, FGFR3 K650M, FGFR3 K650N, FGFR3 K650Q, FGFR3 K650T, FGFR3-2 G697C, FGFR3 A391E
  FGFR3 point mutant dimers with enhanced kinase activity = any of FGFR3 G380R mutant dimer, FGFR3 G382D mutant dimer, FGFR3 K650E mutant dimer, FGFR3 K650M mutant dimer, FGFR3 K650N mutant dimer, FGFR3 K650Q mutant dimer, FGFR3 K650T mutant dimer, FGFR3b G697C mutant dimer, FGFR3 A319E mutant dimer
  FGFR3 G380R mutant dimer = complex of 2 FGFR3 G380R
  FGFR3 G382D mutant dimer = complex of 2 FGFR3 G382D
  FGFR3 K650E mutant dimer = complex of 2 FGFR3 K650E
  FGFR3 K650M mutant dimer = complex of 2 FGFR3 K650M
  FGFR3 K650N mutant dimer = complex of 2 FGFR3 K650N
  FGFR3 K650Q mutant dimer = complex of 2 FGFR3 K650Q
  FGFR3 K650T mutant dimer = complex of 2 FGFR3 K650T
  FGFR3b G697C mutant dimer = complex of 2 FGFR3-2 G697C
  FGFR3 A319E mutant dimer = complex of 2 FGFR3 A391E
PMID: 8754806, 11055896, 8640234, 21367659, 15880580, 21711248, 9538690, 8599935, 16532037, 11429702, 19855393, 12461689, 9154000
Followed by: step 4

(4) Autocatalytic phosphorylation of FGFR3 point mutants with enhanced kinase activity
Equation: FGFR3 point mutant dimers with enhanced kinase activity [plasma membrane] + 12 ATP [cytosol] -> 12 ADP [cytosol] + Activated FGFR3 mutants with enhanced kinase activity [plasma membrane]
Enzyme or catalyst: FGFR3 point mutant dimers with enhanced kinase activity [plasma membrane], protein tyrosine kinase activity (EC 2.7.10.2)
Activated point mutants in the transmembrane and kinase domains of FGFR3 have been shown to undergo constitutive autophosphorylation in a ligand-independent manner (Naski, 1996; Webster, 1996 and Donoghue, 1996; Webster, 1996; Bellus, 2000; Goriely, 2009). Some of the point mutants, including K650E and G380R, may also be able to further respond after exposure to ligand (Naski, 1996). Dimerization and activation of the FGFR3 transmembrane mutants is thought to occur via the formation of non-native hydrogen bonds that promote intermolecular interactions (Webster and Donoghue 1996), while the kinase domain mutants activate phosphorylation by mimicking conformational changes in the activation loop (Webster, 1996). Mutants with enhanced kinase activity appear to be activated to differing extents that, for the most part, correlate with the severity of the disease phenotype (Webster, 1996; Bellus, 2000; Goriely, 2009), although the results of in vitro kinase assays with immunoprecipitated proteins do not fully recapitulate the pathological consequences of the mutation (Goriely, 2009). K650E has also been shown to transform NIH 3T3 cells (Chesi, 2001).
Where:
  Activated FGFR3 mutants with enhanced kinase activity = any of Activated FGFR3 G380R mutant, Activated FGFR3 G382D mutant, Activated FGFR3 K650E mutant, Activated FGFR3 K650M mutant, Activated FGFR3 K650N mutant, Activated FGFR3 K650Q mutant, Activated FGFR3 K650T mutant, Activated FGFR3b G967C, Activated FGFR3 A391E mutant
  Activated FGFR3 G380R mutant = complex of 2 p-6Y-FGFR3 G380R
  p-6Y-FGFR3 G380R: with 6 x O4'-phospho-L-tyrosine
  Activated FGFR3 G382D mutant = complex of 2 p-6Y-FGFR3 G382D
  p-6Y-FGFR3 G382D: with 6 x O4'-phospho-L-tyrosine
  Activated FGFR3 K650E mutant = complex of 2 p-6Y-FGFR3 K650E
  p-6Y-FGFR3 K650E: with 6 x O4'-phospho-L-tyrosine
  Activated FGFR3 K650M mutant = complex of 2 p-6Y-FGFR3 K650M
  p-6Y-FGFR3 K650M: with 6 x O4'-phospho-L-tyrosine
  Activated FGFR3 K650N mutant = complex of 2 p-6Y-FGFR3 K650N
  p-6Y-FGFR3 K650N: with 6 x O4'-phospho-L-tyrosine
  Activated FGFR3 K650Q mutant = complex of 2 p-6Y-FGFR3 K650Q
  p-6Y-FGFR3 K650Q: with 6 x O4'-phospho-L-tyrosine
  Activated FGFR3 K650T mutant = complex of 2 p-6Y-FGFR3 K650T
  p-6Y-FGFR3 K650T: with 6 x O4'-phospho-L-tyrosine
  Activated FGFR3b G967C = complex of 2 p-6XY-FGFR3-2 G697C
  p-6XY-FGFR3-2 G697C: with O4'-phospho-L-tyrosine at 579, O4'-phospho-L-tyrosine at 649, O4'-phospho-L-tyrosine at 650, O4'-phospho-L-tyrosine at 726, O4'-phospho-L-tyrosine at 762, O4'-phospho-L-tyrosine at 772
  Activated FGFR3 A391E mutant = complex of 2 p-6Y-FGFR3 A391E
  p-6Y-FGFR3 A391E: with 6 x O4'-phospho-L-tyrosine
PMID: 8754806, 11157491, 11055896, 8599935, 19855393, 8640234

(5) Constitutive dimerization of FGFR3 cysteine mutants
Equation: 2 FGFR3 cysteine mutants -> FGFR3 cysteine mutant dimers
Compartment: plasma membrane
Activating mutations in FGFR3 that introduce a mutant cysteine residue to the Ig2-Ig3 linker domain or the extracellular juxtamembrane region have been identified in the lethal neonatal disorder thanatophoric dysplasia (Tavormina, 1995a, b; Rousseau, 1996; reviewed in Webster and Donoghue, 1997; Burke, 1998). The presence of the mutant cysteine residue causes ligand-independent dimerization of the receptor through Cys-mediated intramolecular disulphide bonds and leads to increased biological signaling without changing the intrinsic kinase activity of the receptor (d'Avis, 1998; Adar, 2002). More recently, the same mutations, arising somatically, have been identified in a range of cancers including bladder, prostrate and cervical cancer, as well as in multiple myeloma and head and neck squamous cell carcinoma (reviewed in Wesche, 2011).
Where:
  FGFR3 cysteine mutants = any of FGFR3 R248C, FGFR3b S249C, FGFR3 G370C, FGFR3 S371C, FGFR3 Y373C
  FGFR3 cysteine mutant dimers = any of FGFR3 R248C mutant dimer, FGFR3b S249C mutant dimer, FGFR3 G370C mutant dimer, FGFR3 S371C mutant dimer, FGFR3 Y373C mutant dimer
  FGFR3 R248C mutant dimer = complex of 2 FGFR3 R248C
  FGFR3b S249C mutant dimer = complex of 2 FGFR3b S249C
  FGFR3 G370C mutant dimer = complex of 2 FGFR3 G370C
  FGFR3 S371C mutant dimer = complex of 2 FGFR3 S371C
  FGFR3 Y373C mutant dimer = complex of 2 FGFR3 Y373C
PMID: 21711248, 9538690, 12009017, 7773297, 8589699, 8845844, 9438390, 9154000
Followed by: step 6

(6) Autocatalytic phosphorylation of FGFR3 cysteine mutants
Equation: FGFR3 cysteine mutant dimers [plasma membrane] + 12 ATP [cytosol] -> Activated FGFR3 cysteine mutants [plasma membrane] + 12 ADP [cytosol]
Enzyme or catalyst: FGFR3 cysteine mutant dimers [plasma membrane], protein tyrosine kinase activity (EC 2.7.10.2)
Although each of FGFR3 R248C, S249C, G370C, S371C and Y373C have been shown to undergo ligand-independent dimerization and receptor autophosphorylation, there is conflicting evidence about which mutants also show increased phosphorylation upon ligand stimulation. Mutants showed elevated levels of ligand-independent MAPK pathway activation and supported expression of an in vivo reporter gene (d'Avis, 1998; Adar, 2009).
Where:
  Activated FGFR3 cysteine mutants = any of Activated FGFR3 R248C mutant dimer, Activated FGFR3b S249C mutant, Activated FGFR3 G370C mutant, Activated FGFR3 S371C mutant dimer, Activated FGFR3 Y373C mutant dimer
  Activated FGFR3 R248C mutant dimer = complex of 2 p-6Y-FGFR3 R248C
  p-6Y-FGFR3 R248C: with O4'-phospho-L-tyrosine at 577, O4'-phospho-L-tyrosine at 647, O4'-phospho-L-tyrosine at 648, O4'-phospho-L-tyrosine at 724, O4'-phospho-L-tyrosine at 760, O4'-phospho-L-tyrosine at 770
  Activated FGFR3b S249C mutant = complex of 2 p-6Y-FGFR3-2 S249C mutant
  p-6Y-FGFR3-2 S249C mutant: with O4'-phospho-L-tyrosine at 579, O4'-phospho-L-tyrosine at 649, O4'-phospho-L-tyrosine at 650, O4'-phospho-L-tyrosine at 726, O4'-phospho-L-tyrosine at 762, O4'-phospho-L-tyrosine at 772
  Activated FGFR3 G370C mutant = complex of 2 p-6Y-FGFR3 G370C
  p-6Y-FGFR3 G370C: with O4'-phospho-L-tyrosine at 577, O4'-phospho-L-tyrosine at 647, O4'-phospho-L-tyrosine at 648, O4'-phospho-L-tyrosine at 724, O4'-phospho-L-tyrosine at 760, O4'-phospho-L-tyrosine at 770
  Activated FGFR3 S371C mutant dimer = complex of 2 p-6Y-FGFR3 S371C
  p-6Y-FGFR3 S371C: with O4'-phospho-L-tyrosine at 577, O4'-phospho-L-tyrosine at 647, O4'-phospho-L-tyrosine at 648, O4'-phospho-L-tyrosine at 724, O4'-phospho-L-tyrosine at 760, O4'-phospho-L-tyrosine at 770
  Activated FGFR3 Y373C mutant dimer = complex of 2 p-6Y-FGFR3 Y373C
  p-6Y-FGFR3 Y373C: with O4'-phospho-L-tyrosine at 577, O4'-phospho-L-tyrosine at 647, O4'-phospho-L-tyrosine at 648, O4'-phospho-L-tyrosine at 724, O4'-phospho-L-tyrosine at 760, O4'-phospho-L-tyrosine at 770
PMID: 12009017, 9438390

Genes (12): FGF1, FGF16, FGF17, FGF18, FGF2, FGF20, FGF23, FGF4, FGF5, FGF8, FGF9, FGFR3